Enzyme: MAP2K3
Species: Rattus norvegicus
Database: iPTMnet
Note: the organism is that of the substrates

Substrates (phosphorylation sites) (1):
- Mapk12 (mitogen-activated protein kinase 12): T183 (UniProt); Y185 (UniProt); PMID 10438538
